GPBAR1-mediated signaling via G-alpha-s ("stimulatory", activating adenylate cyclase) following activation by chenodeoxycholate (Human).
Organism: Homo sapiens
Type: Gene Ontology causal activity model
Gene products: ADCY6, GNAS, GPBAR1

Activities:
1. G protein-coupled bile acid receptor activity, enabled by GPBAR1 [direct assay: PMID 12524422]
   input: GNAS [PMID 32698187]
   occurs in: plasma membrane [PMID 12524422]
   part of: adenylate cyclase-activating G protein-coupled bile acid receptor signaling pathway [PMID 32698187]
   small-molecule activator (+): chenodeoxycholate
   directly positively regulates (+) step 2 (GNAS G protein activity) [direct assay: PMID 37963465]
2. G protein activity, enabled by GNAS [direct assay: PMID 17110384]
   occurs in: cytoplasmic side of plasma membrane [PMID 12135370]
   part of: adenylate cyclase-activating G protein-coupled bile acid receptor signaling pathway [PMID 32698187]
   directly positively regulates (+) step 3 (ADCY6 adenylate cyclase activity) [direct assay: PMID 17110384]
3. adenylate cyclase activity, enabled by ADCY6 [direct assay: PMID 17916776, PMID 23842570]
   output: 3',5'-cyclic AMP [PMID 17916776, PMID 23842570]
   part of: adenylate cyclase-activating G protein-coupled receptor signaling pathway [PMID 17110384]